CTF1: innate immunity interactions
Curated in InnateDB. Organism: Homo sapiens.

- APP interacts with CTF1 (physical association). protein array, PMID 21832049